Organism: Escherichia coli K-12 MG1655
EC: 3.4.-.-
General function: peptidase activity

## Gene Ontology
Function: peptidase activity

Protein: Uncharacterized protease YegQ (yegQ, b2081, UniProt P76403)